MNXR167669: reaction in the MetaNetX namespace

Reaction: (2E,16Z,19Z,22Z,25Z,28Z,31Z)-tetratriacontaheptaenoyl-CoA + H2O = (3R)-hydroxy-(16Z,19Z,22Z,25Z,28Z,31Z)-tetratriacontahexaenoyl-CoA
Mass and charge balanced.
Compounds:
- (2E,16Z,19Z,22Z,25Z,28Z,31Z)-tetratriacontaheptaenoyl-CoA (MNXM145976; chebi:76506), C55H84N7O17P3S, charge -4, SMILES CC/C=C\C/C=C\C/C=C\C/C=C\C/C=C\C/C=C\CCCCCCCCCCCC/C=C/C(=O)SCCNC(=O)CCNC(=O)[C@H](O)C(C)(C)COP(=O)([O-])OP(=O)([O-])OC[C@H]1O[C@@H](N2C=NC3=C2N=CN=C3N)[C@H](O)[C@@H]1OP(=O)([O-])[O-]
- H2O (WATER; mnx:WATER), H2O, charge 0, SMILES [H]O[H]
- (3R)-hydroxy-(16Z,19Z,22Z,25Z,28Z,31Z)-tetratriacontahexaenoyl-CoA (MNXM146000; chebi:76505), C55H86N7O18P3S, charge -4, SMILES CC/C=C\C/C=C\C/C=C\C/C=C\C/C=C\C/C=C\CCCCCCCCCCCC[C@@H](O)CC(=O)SCCNC(=O)CCNC(=O)[C@H](O)C(C)(C)COP(=O)([O-])OP(=O)([O-])OC[C@H]1O[C@@H](N2C=NC3=C2N=CN=C3N)[C@H](O)[C@@H]1OP(=O)([O-])[O-]

The same reaction in each source database:
- Rhea 39627: (3R)-hydroxy-(16Z,19Z,22Z,25Z,28Z,31Z)-tetratriacontahexaenoyl-CoA = (2E,16Z,19Z,22Z,25Z,28Z,31Z)-tetratriacontaheptaenoyl-CoA + H2O
